Curated chemical-gene interactions, Comparative Toxicogenomics Database
Organism: Homo sapiens

Interactions in context:
- ALB protein binds to the compound (PMID 9826945)
- Benzene promotes the reaction [the compound binds to ALB protein] (PMID 17366815)

Compound: 2-benzoquinone (MeSH C025225)
